Butanoate metabolism in Polaromonas naphthalenivorans (strain CJ2)

Class: Lipid metabolism

Member: D-(-)-3-hydroxybutyrate oligomer hydrolase, gene Pnap_3987, UniProt A1VUF3, EC 3.1.1.22
  (3R)-hydroxybutanoate dimer + H2O = 2 (R)-3-hydroxybutanoate + H(+) [RHEA:10172]
  Location: Secreted
  Evidence for the pathway: by sequence model
